HEL-S-105: pathway-derived functional interactions
Reactome functional interaction network. Organism: Homo sapiens.

- HEL-S-105 acts on [activation, same complex, shared input] ITGB1.
- HEL-S-105 acts on [activation, same complex] JAK2.
- HEL-S-105 acts on and is inhibited (-) by [activation, inhibition] CAST.
- HEL-S-105 is acted on by [activation] CAPN1, RAC1.
- HEL-S-105 is functionally linked, without direction, to [same complex, same reaction] ADRB2, CCL11, EDN1.
- HEL-S-105 is functionally linked, without direction, to [same complex, shared input] ACTN1, ACTN3, CCL4, F2, FLJ00404, GNGT1, SPTAN1.
- HEL-S-105 is functionally linked, without direction, to [same complex] CDK4, CF, NHERF1, PRKAR1A, PRKAR2A, PRKAR2B.
- HEL-S-105 is functionally linked, without direction, to [same reaction] RHOA.